YY1 (YY1 transcription factor)
Homo sapiens, HTRIdb

Content: experimentally verified transcription factor binding to human genes, grouped by technique and paper

Chromatin Immunoprecipitation, PMID 15760841 (1):
HSPA5

Chromatin Immunoprecipitation, PMID 17925399 (1):
- LSS (lanosterol synthase)

Chromatin Immunoprecipitation, PMID 18488713 (1):
PRDM2

Chromatin Immunoprecipitation, PMID 19402223 (1):
- NOS2 (nitric oxide synthase 2)

Electrophoretic Mobility Shift Assay, PMID 10318878 (2):
FDPS, LDLR

Electrophoretic Mobility Shift Assay, PMID 10393213 (1):
CETP

Electrophoretic Mobility Shift Assay, PMID 11955626 (1):
NDUFS8

Electrophoretic Mobility Shift Assay, PMID 12946272 (1):
NAT1

Electrophoretic Mobility Shift Assay, PMID 15291746 (2):
- HSD3B1 (hydroxy-delta-5-steroid dehydrogenase, 3 beta- and steroid delta-isomerase 1)
- HSD3B2 (hydroxy-delta-5-steroid dehydrogenase, 3 beta- and steroid delta-isomerase 2)

Electrophoretic Mobility Shift Assay, PMID 17990281 (1):
OPRM1

Electrophoretic Mobility Shift Assay, PMID 8661027 (1):
HCFC1
